Enzyme: phosphatidate phosphatase
EC 3.1.3.4
Class: Hydrolases > Acting on ester bonds > Phosphoric-monoester hydrolases
Systematic name: diacylglycerol-3-phosphate phosphohydrolase
Also called: phosphatic acid phosphatase; acid phosphatidyl phosphatase; phosphatic acid phosphohydrolase; PAP; Lipin

[Reaction]
a 1,2-diacylglycerol 3-phosphate + H2O = a 1,2-diacyl-sn-glycerol + phosphate

[Reactions in KEGG]
2-Acyl-1-alkyl-sn-glycero-3-phosphate + H2O <=> 1-Alkyl-2-acylglycerol + Orthophosphate (R04162)
Sphinganine 1-phosphate + H2O <=> Sphinganine + Orthophosphate (R06520)
Sphingosine 1-phosphate + H2O <=> Sphingosine + Orthophosphate (R06521)
Ceramide 1-phosphate + H2O <=> N-Acylsphingosine + Orthophosphate (R06522)
Phosphatidate + H2O <=> 1,2-Diacyl-sn-glycerol + Orthophosphate (R02239)

[Substrates]
1,2-diacylglycerol 3-phosphate; H2O

[Products]
1,2-diacyl-sn-glycerol; phosphate

[Pathways]
Glycerolipid metabolism (map00561)
Glycerophospholipid metabolism (map00564)
Ether lipid metabolism (map00565)
Sphingolipid metabolism (map00600)
Metabolic pathways (map01100)
Biosynthesis of secondary metabolites (map01110)

[Comment]
This enzyme catalyses the Mg2+-dependent dephosphorylation of a 1,2-diacylglycerol-3-phosphate, yielding a 1,2-diacyl-sn-glycerol (DAG), the substrate for de novo lipid synthesis via the Kennedy pathway and for the synthesis of triacylglycerol. In lipid signalling, the enzyme generates a pool of DAG to be used for protein kinase C activation. The mammalian enzymes are known as lipins.

[Orthologs]
diacylglycerol diphosphate phosphatase / phosphatidate phosphatase (DPP1, DPPL, K18693): human PLPP4, PLPP5; budding yeast DPP1, LPP1; Arabidopsis LPP2, PAP1, LPP3, LPP4
phosphatidate phosphatase LPIN (LPIN, K15728): human LPIN1, LPIN3, LPIN2; budding yeast PAH1; Arabidopsis PAH1, PAH2
phospholipid phosphatase (PLPP1_2_3, K01080): human PLPP1, PLPP2, PLPP3
phosphatidylglycerophosphatase B (pgpB, K01096): E. coli pgpB

[History]
EC 3.1.3.4 created 1961, modified 2010

[References]
SMITH SW et al. The enzymatic dephosphorylation of phosphatidic acids. J Biol Chem 228:915-22 (1957) PMID:13475370
Carman GM and Han GS. Phosphatidic acid phosphatase, a key enzyme in the regulation of lipid synthesis. J Biol Chem 284:2593-7 (2009) PMID:18812320
